Organism: Cereibacter sphaeroides (strain ATCC 17025 / ATH 2.4.3) (Rhodobacter sphaeroides)

Sub-pathway: isopentenyl diphosphate from 1-deoxy-D-xylulose 5-phosphate
Step 1 of 6: 1-deoxy-D-xylulose 5-phosphate reductoisomerase, gene dxr (Rsph17025_2149), UniProt A4WUH5, EC 1.1.1.267
  1-deoxy-D-xylulose 5-phosphate + NADPH + H(+) => 2-C-methyl-D-erythritol 4-phosphate + NADP(+) [RHEA:13717]
  Cofactors: Mg(2+), Mn(2+)
  Evidence for the pathway: by sequence model
Step 2 of 6: 2-C-methyl-D-erythritol 4-phosphate cytidylyltransferase, gene ispD (Rsph17025_1485), UniProt A4WSL5, EC 2.7.7.60
  2-C-methyl-D-erythritol 4-phosphate + CTP + H(+) = 4-CDP-2-C-methyl-D-erythritol + diphosphate [RHEA:13429]
  Function: Catalyzes the formation of 4-diphosphocytidyl-2-C-methyl-D-erythritol from CTP and 2-C-methyl-D-erythritol 4-phosphate (MEP).
  Evidence for the pathway: by sequence model
Step 3 of 6: 4-diphosphocytidyl-2-C-methyl-D-erythritol kinase, gene ispE (Rsph17025_2471), UniProt A4WVE5, EC 2.7.1.148
  4-CDP-2-C-methyl-D-erythritol + ATP = 4-CDP-2-C-methyl-D-erythritol 2-phosphate + ADP + H(+) [RHEA:18437]
  Function: Catalyzes the phosphorylation of the position 2 hydroxy group of 4-diphosphocytidyl-2C-methyl-D-erythritol.
  Evidence for the pathway: by sequence model
Step 4 of 6: 2-C-methyl-D-erythritol 2,4-cyclodiphosphate synthase, gene ispF (Rsph17025_1484), UniProt A4WSL4, EC 4.6.1.12
  4-CDP-2-C-methyl-D-erythritol 2-phosphate = 2-C-methyl-D-erythritol 2,4-cyclic diphosphate + CMP [RHEA:23864]
  Cofactors: a divalent metal cation
  Evidence for the pathway: by sequence model
Step 6 of 6: 4-hydroxy-3-methylbut-2-enyl diphosphate reductase, gene ispH (Rsph17025_2580), UniProt A4WVQ4, EC 1.17.7.4
  isopentenyl diphosphate + 2 oxidized [2Fe-2S]-[ferredoxin] + H2O = (2E)-4-hydroxy-3-methylbut-2-enyl diphosphate + 2 reduced [2Fe-2S]-[ferredoxin] + 2 H(+) [RHEA:24488]
  dimethylallyl diphosphate + 2 oxidized [2Fe-2S]-[ferredoxin] + H2O = (2E)-4-hydroxy-3-methylbut-2-enyl diphosphate + 2 reduced [2Fe-2S]-[ferredoxin] + 2 H(+) [RHEA:24825]
  Cofactors: [4Fe-4S] cluster
  Evidence for the pathway: by sequence model

Pathway: isopentenyl diphosphate biosynthesis via DXP pathway (isoprenoid biosynthesis) in Cereibacter sphaeroides (strain ATCC 17025 / ATH 2.4.3) (Rhodobacter sphaeroides).
